Possible Homo sapiens genes, matched automatically to the figure's text: CCV, EEA1, CTSD, RAB1B, RHO

Caption: Coxiella burnetii binds to macrophages through αVβ3 integrin, which triggers phagocytosis of the bacterium through an actin-dependent mechanism. The nascent Coxiella-containing vacuole (CCV) acquires RAB5 and EEA1 as early as 5 minutes after internalization and acidifies to approximately pH 5.4, which is characteristic of normal phagosomal development. By contrast to phagosomes, the CCV also acquires microtubule-associated protein light-chain 3 (LC3; an autophagosomal marker), a process that is dependent on bacterial protein synthesis. The nascent CCV develops through fusion and fission events with early endosomes and then late endosomes, leading to the disappearance of RAB5 and EEA1 and the acquisition of RAB7 and lysosome-associated membrane glycoprotein 1 (LAMP1) 40 to 60 minutes after internalization, in concurrence with a further acidification to pH 5, which is characteristic of normal phagosomal development. Lysosomal enzymes, including cathepsin D (CTSD), start accumulating in the CCV by 2 hours after internalization, at which point the vacuole is at ~pH 4.5; this is delayed significantly from normal phagolysosomal acquisition of CTSD. This pause in CCV development might allow conversion of the bacteria from small cell variants (SCVs) to the metabolically active large cell variants (LCVs). Between 8 hours and 2 days after internalization, the CCV expands to occupy an increasingly dominant portion of the cytoplasmic space of the host cell. This process is dependent on bacterial protein synthesis and involves the recruitment of both RHO GTPase and RAB1B to the CCV membrane. RHO GTPase is likely to be involved in maintenance of the large vacuole, whereas the recruitment of RAB1B from the ER might facilitate the acquisition of additional membranes to create this spacious CCV.
Paper: Molecular pathogenesis of the obligate intracellular bacterium Coxiella burnetii. Erin J. van Schaik, et al. Nat Rev Microbiol. ;11(8):561-573. PMC4134018, Figure 1
Pathway figure: Molecular pathogenesis of the obligate intracellular bacterium Coxiella burnetii
